Organism: Burkholderia thailandensis (strain ATCC 700388 / DSM 13276 / CCUG 48851 / CIP 106301 / E264)

Member: Lipoprotein signal peptidase, gene lspA (BTH_I0769), UniProt Q2T0H4, EC 3.4.23.36
  Release of signal peptides from bacterial membrane prolipoproteins. Hydrolyzes -Xaa-Yaa-Zaa-|-(S,diacylglyceryl)Cys-, in which Xaa is hydrophobic (preferably Leu), and Yaa (Ala or Ser) and Zaa (Gly or Ala) have small, neutral side chains.
  Location: Cell inner membrane; Multi-pass membrane protein
  Function: This protein specifically catalyzes the removal of signal peptides from prolipoproteins.
  Evidence for the pathway: by sequence model

Pathway: lipoprotein biosynthesis (signal peptide cleavage) (protein modification) in Burkholderia thailandensis (strain ATCC 700388 / DSM 13276 / CCUG 48851 / CIP 106301 / E264).
